Candidate Homo sapiens genes, from OCR of the figure and alias matching: PTGS2, HPGD, BGN, GPI, PGPEP1

Caption: The increased understanding that selective COX-2 inhibitors are not free of unwanted side effects (particularly on renal and cardiovascular systems) have led to a reevaluation of other potential targets in the PG synthesis pathway downstream of COX for treatment and/or prevention of lung cancers, including PGE synthases and 15-PGDH. Another attractive target for inhibition of the activity of the PG synthesis pathway is inhibition of downstream receptor signaling.
Paper: Targeting Eicosanoids Pathway in Non-Small Cell Lung Cancer. Leora Horn, et al. Expert Opin Ther Targets. ;13(6):675-688. PMC2891200, F3
Pathway figure: Targeting Eicosanoids Pathway in Non-Small Cell Lung Cancer
